Reaction: H(+) (MNXM1) + (R)-4'-phosphopantetheine (MNXM373) + ADP (MNXM40333) = ATP (MNXM3) + (R)-pantetheine (MNXM727034)
Mass and charge balanced.
Compounds:
- H(+) (MNXM1; mnx:PROTON), H, charge 1, SMILES [H+]
- (R)-4'-phosphopantetheine (MNXM373; chebi:61723), C11H21N2O7PS, charge -2, SMILES CC(C)(COP(=O)([O-])[O-])[C@@H](O)C(=O)NCCC(=O)NCCS
- ADP (MNXM40333; chebi:456216), C10H12N5O10P2, charge -3, SMILES NC1=NC=NC2=C1N=CN2[C@@H]1O[C@H](COP(=O)([O-])OP(=O)([O-])[O-])[C@@H](O)[C@H]1O
- ATP (MNXM3; chebi:30616), C10H12N5O13P3, charge -4, SMILES NC1=NC=NC2=C1N=CN2[C@@H]1O[C@H](COP(=O)([O-])OP(=O)([O-])OP(=O)([O-])[O-])[C@@H](O)[C@H]1O
- (R)-pantetheine (MNXM727034; chebi:16753), C11H22N2O4S, charge 0, SMILES CC(C)(CO)[C@@H](O)C(=O)NCCC(=O)NCCS

The same reaction in each source database:
- BiGG: ADP C10H12N5O10P2 + H+ + Pantetheine 4'-phosphate = ATP C10H12N5O13P3 + Pantetheine
- KEGG: ATP + Pantetheine <=> ADP + Pantetheine 4'-phosphate
- MetaCyc: pantetheine + ATP => 4'-phosphopantetheine + ADP + H+
- Rhea: (R)-pantetheine + ATP = (R)-4'-phosphopantetheine + ADP + H(+)
- ModelSEED: ATP + Pantetheine = ADP + H+ + Phosphopantetheine
- VMH: ATP + pantetheine => h + ADP + Pantetheine 4-phosphate

Names: ATP:pantetheine 4'-phosphotransferase; ATP:pantothenate 4-phosphotransferase Pantothenate and CoA biosynthesis; ATP:pantothenate 4'-phosphotransferase; R02971; pantetheine kinase; pantetheine kinase (phosphorylating); pantothenate kinase
EC numbers: 2.7.1.33 (pantothenate kinase); 2.7.1.34 (pantetheine kinase)
Source identifiers: BiGG APNPT, BiGG r0579, KEGG R02971, MetaCyc PANTETHEINE-KINASE-RXN, Rhea 22472, ModelSEED rxn02128, VMH r0578, VMH r0579
MetaNetX MNXR95885
